Mechanisms of mitochondrial dysfunction
Targeting Mitochondrial Dysfunction and Reactive Oxygen Species for Neurodegenerative Disease Treatment. Eui-Hwan Choi, et al. Int J Mol Sci. 2024 Jul;25(14). PMC11277296, F2

Summary of mechanisms of mitochondrial dysfunction. (A) Representative pathways of mitochondrial dysfunction. (B) A simplified overview of the mitochondrial dynamics. (C) A generalized mechanism for the mitochondria apoptosis pathway. (D) Overview of mitochondria-driven inflammation via the cGAS−STING signaling pathway and NLRP3 inflammasome pathway

Text mining of the figure suggests these Homo sapiens genes: BAX, MFF, MFN1, MFN2, OPA1, FIS1, BID, TRADD, FADD, ENDOG, HTRA2, CGAS, NLRP3, TBK1, IRF3
